Curated chemical-gene interactions, Comparative Toxicogenomics Database
Organism: organism not stated

The compound results in decreased activity of protein:
- CYP2C11 (PMID 15799453)
- HRH2 (PMID 7296440)
- SLC22A2 (PMID 19144690)

Interactions in context:
- the compound inhibits the reaction [EGF protein promotes the reaction [EGFR protein results in increased phosphorylation of EGFR protein]] (PMID 17295779)
- the compound inhibits the reaction [EGF protein results in increased phosphorylation of MAPK1 protein] (PMID 17295779)
- the compound inhibits the reaction [EGF protein results in increased phosphorylation of MAPK3 protein] (PMID 17295779)
- the compound inhibits the reaction [EGF protein results in increased phosphorylation of PLCG1 protein] (PMID 17295779)
- Cyclic AMP analog inhibits the reaction [the compound inhibits the reaction [EGFR protein results in increased phosphorylation of EGFR protein]] (PMID 17295779)
- the compound binds to and results in decreased activity of HRH2 protein (PMID 11900817, 16202530, 19703484)
- [the compound results in decreased activity of SLC22A2 protein] which results in decreased uptake of Cisplatin (PMID 19144690)

Effects on cell and tissue processes:
- [the compound binds to and results in decreased activity of HRH2 protein] which results in increased cell population proliferation (PMID 8875466)
- the compound inhibits the reaction [EGF protein results in increased cell population proliferation], in Liver, Cell Line, Tumor (PMID 17295779)
- Cyclic AMP analog inhibits the reaction [the compound inhibits the reaction [EGF protein results in increased cell population proliferation]], in Liver, Cell Line, Tumor (PMID 17295779)

Compound: Cimetidine (MeSH D002927)
